Reaction: 14-methyl-pentadecanoyl-ACP [side 1] = 14-methyl-pentadecanoyl-ACP [side 2]
Mass and charge balanced. Transport between compartments.
Compounds:
- 14-methyl-pentadecanoyl-ACP (MNXM1091621; biggM:14mpACP)

The same reaction in each source database:
- BiGG: 14-methyl-pentadecanoyl-ACP [model boundary] = 14-methyl-pentadecanoyl-ACP [extracellular]

Names: 14-methyl-pentadecanoyl-ACP exchange

Source identifiers: BiGG EX_14mpACP_e
MetaNetX MNXR156296
